A pathway in Homo sapiens.

Steps of the pathway (the order is not curated; it follows the arrows of the diagram):
1. Glucose binds Glucose (catalysed by GLUT1 (SLC2A1))
2. Glucose leads to Glucose-6-phosphate (catalysed by HK (HK1))
3. Glucose-6-phosphate leads to [Pentose phosphate pathway]
4. Glucose-6-phosphate leads to NADPH
5. Glucose-6-phosphate leads to Fructose-6-phosphate
6. NADPH inhibits [Respiratory chain]
7. Fructose-6-phosphate leads to Fructose-1,6-bisphosphate (catalysed by PFKP)
8. Fructose-1,6-bisphosphate leads to Phosphoenolpyruvate
9. Phosphoenolpyruvate leads to Pyruvate (catalysed by PKM2)
10. Pyruvate leads to Lactate (catalysed by LDHA)
11. Pyruvate leads to Pyruvate [mitochondria]
12. Lactate leads to Lactate (catalysed by MCT1 (SLC16A1))
13. Pyruvate [mitochondria] leads to Acetyl CoA [mitochondria] (catalysed by PDH (PDP1) [mitochondria])
14. Acetyl CoA [mitochondria] leads to [TCA cycle] [mitochondria]
15. PDK1 [mitochondria] inhibits PDH (PDP1) [mitochondria]

Gene products (8): PDK1, HK1, PFKP, SLC2A1, LDHA, SLC16A1, PDP1, PKM

Small molecules: Acetyl CoA (CHEBI:15351), Lactate (CHEBI:16651), NADPH (CHEBI:16474), Phosphoenolpyruvate (CHEBI:18021), Fructose-6-phosphate (CHEBI:15946), Fructose-1,6-bisphosphate (CHEBI:78682), Glucose (Wikidata Q37525), Pyruvate (CHEBI:15361), Glucose-6-phosphate (Wikidata Q32778969)

This is the pathway: Glucose metabolism in triple-negative breast cancer cells
Homo sapiens pathway, WikiPathways WP5211
Classified as: glycolysis pathway; triple-receptor negative breast cancer; citric acid cycle pathway; cancer pathway; pentose phosphate pathway; breast cancer; disease pathway

Glucose metabolism in triple-negative breast cancer cells. The glycolytic pathway is significantly upregulated in triple-negative breast tumors. The genes coding the key glycolytic enzymes are overexpressed in triple-negative breast tumors. TCA, tricarboxylic acid cycle; G6P, glucose-6-phosphate; F6P, fructose-6-phosphate; F1,6P, fructose-1,6-bisphosphate; PEP, phosphoenolpyruvate; OAA, oxaloacetate; α-KG, α-ketoglutarate; GLUT, glucose transporter; HK, hexokinase; PFK, phosphofructokinase; PKM2, pyruvate kinase isozyme type 2; LDHA, lactate dehydrogenase A; MCT1, monocarboxylate transporter 1; PDK1, pyruvate dehydrogenase kinase 1; PDH, pyruvate dehydrogenase.

Linked pathways: Pentose phosphate pathway; Respiratory chain; Glycolysis; TCA cycle
Literature for components:
- HK (HK1): PMID 23911236
- GLUT1 (SLC2A1): PMID 29691252
References:
- Sun X et al. (2020) Metabolic Reprogramming in Triple-Negative Breast Cancer. Front Oncol. PMID 32296646
- Patra KC et al. (2013) Hexokinase 2 is required for tumor initiation and maintenance and its systemic deletion is therapeutic in mouse models of cancer. Cancer Cell. PMID 23911236
- Avanzato D et al. (2018) High USP6NL Levels in Breast Cancer Sustain Chronic AKT Phosphorylation and GLUT1 Stability Fueling Aerobic Glycolysis. Cancer Res. PMID 29691252